6-methylthiohexyldesulfoglucosinolate (cpd26641) in ModelSEED biochemistry

formula C14H27NO6S2, charge 0, mass 369.0; SMILES CSCCCCCC/C(=N/O)S[C@@H]1O[C@H](CO)[C@@H](O)[C@H](O)[C@H]1O; InChIKey RTWFLPZWHKDFBK-RFEZBLSLSA-N

Synonyms: 6-(methylsulfanyl)hexyl-desulfoglucosinolate; 6-(methylthio)hexyl-desulfoglucosinolate

MetaCyc CPDQT-417

Formed in:
- 7-methylthioheptylhydroximate + UDP-GLUCOSE => UDP + 6-methylthiohexyldesulfoglucosinolate (rxn27050, EC 2.4.1.195)
- UDP-glucose + 7-methylthioheptylhydroximate => UDP + 6-methylthiohexyldesulfoglucosinolate (rxn37541, EC 2.4.1.195)
Consumed in:
- 3-phosphoadenylylsulfate + 6-methylthiohexyldesulfoglucosinolate <=> Adenosine 3-5-bisphosphate + H+ + Glucolesquerellin (rxn27057, EC 2.8.2.-)